# DVU3023 regulon

Organism: Desulfovibrio desulfuricans G20
Source: RegPrecise 3
Regulator type: Transcription factor
Size: 9 genes in 1 operons
Method: comparative genomics reconstruction; positions are relative to the first gene's start codon

Regulated operons:
- por-lldP-glcD-glcF-pta-ackA-Dde_3243-lldG-lldEF. Sites: TGTCCTGTTTTTCAGACA at -388 (score 5.4); AGTCCGCTTTTTCAGACA at -363 (score 5.6); TGTCCTTTTTTTCAGACA at -262 (score 5.3); TGTACGATCCTCCGGACA at -243 (score 4.4). Genes: por (Dde_3237): Pyruvate-flavodoxin oxidoreductase (EC 1.2.7.-); lldP (Dde_3238): L-lactate permease; glcD (Dde_3239): Glycolate dehydrogenase (EC 1.1.99.14), subunit GlcD; glcF (Dde_3240): Glycolate dehydrogenase (EC 1.1.99.14), iron-sulfur subunit GlcF; pta (Dde_3241): Phosphate acetyltransferase (EC 2.3.1.8); ackA (Dde_3242): Acetate kinase (EC 2.7.2.1); Dde_3243: BioD-like N-terminal domain of phosphotransacetylase; lldG (Dde_3244): L-lactate dehydrogenase, hypothetical protein subunit LldG; lldEF (Dde_3245): L-lactate dehydrogenase, Fe-S oxidoreductase subunit LldE / L-lactate dehydrogenase, Iron-sulfur cluster-binding subunit LldF.

Biological process: Lactate utilization
Effector: Lactate
Regulator family: Fis
Regulator locus tag: Dde_3234
Regulog: DVU3023 - Desulfovibrionales
